Organism: Homo sapiens
Source: OmniPath curated transcription factor targets

Targets, with the resources that list them (1):
- HEY1 (hes related family bHLH transcription factor with YRPW motif 1): KEGG

Transcription factor: SLC12A9 (solute carrier family 12 member 9)
